A mathematical model

Component Membrane
  values: V_m = -70.848 voltage units, C_m = 17 capacitance units, I_stim = 0 current units, T_start = 0 time units
  V_coor = {0 if time < T_start; otherwise 1}
  d(V_m)/dtime = (-V_coor) * (I_Na + I_Ca + I_BK - I_stim) / C_m
Component d_Na
  values: tau_d_Na = 6.67 time units, d_Na = 0
  d_inf_Na = 1 / (1 + exp((V_m + 7) / (-5)))
  d(d_Na)/dtime = V_coor * (d_inf_Na - d_Na) / tau_d_Na
Component f_Na
  values: tau_f_Na = 73.33 time units, f_Na = 1
  f_inf_Na = 1 / (1 + exp((V_m + 37.4) / 4))
  d(f_Na)/dtime = V_coor * (f_inf_Na - f_Na) / tau_f_Na
Component i_Na
  values: E_Na = 80 voltage units, G_Na = 8 conductance units
  I_Na = G_Na * f_Na * d_Na * (V_m - E_Na)
Component d_BK
  d_BK = 1 / (1 + exp(V_m / (-17) - 2 * ln(Ca_c / 0.001)))
Component i_BK
  values: E_K = -72 voltage units, G_max_BK = 1.2 conductance units
  I_BK = G_max_BK * d_BK * (V_m - E_K)
Component i_Ca
  values: E_Ca = -20 voltage units, G_MCa = 4 conductance units, q = 4, k_Ca = 1.4 millimolar
  G_Ca = G_MCa * Ca_c^q / (k_Ca^q + Ca_c^q)
  I_Ca = G_Ca * (V_m - E_Ca)
Component intracellular_Ca
  values: Ca_c = 0.4025 millimolar, Ca_s = 3.279 millimolar, IP_3 = 0.4242 millimolar, V_0 = 0.00033 millimolar per time units, V_1 = 0.0003399 per time units, V_M2 = 0.005 millimolar per time units, n = 2, k_2 = 1 millimolar, V_M3 = 0.066 millimolar per time units, w = 4, k_a = 0.9 millimolar, m = 4, k_r = 2 millimolar, o = 4, k_p = 0.65 millimolar, k_f = 9e-05 per time units, K = 0.00099 per time units, beta = 0.000102 millimolar per time units, eta = 0.000225 per time units, V_M4 = 0.00075 millimolar per time units, k_4 = 0.5 millimolar, u = 4, P_MV = 0.0012 millimolar per time units, k_v = -60 voltage units, r = 8
  V_in = V_0 + V_1 * IP_3
  V_2 = V_M2 * Ca_c^n / (k_2^n + Ca_c^n)
  V_3 = V_M3 * Ca_c^w / (k_a^w + Ca_c^w) * Ca_s^m / (k_r^m + Ca_s^m) * IP_3^o / (k_p^o + IP_3^o)
  d(IP_3)/dtime = V_coor * (beta - eta * IP_3 - V_M4 * IP_3^u / (k_4^u + IP_3^u) + P_MV * (1 - V_m^r / (k_v^r + V_m^r)))
  d(Ca_s)/dtime = V_coor * (V_2 - V_3 - k_f * Ca_s)
  d(Ca_c)/dtime = V_coor * (V_in - V_2 + V_3 + k_f * Ca_s - K * Ca_c)

This is A Single Cell Mathematical Model of the Ion Currents Underlying Sinoatrial Node Pacemaker Activity (CellML model, repository louis-cf-lin/GI-mathematical-modelling).

Publication: PMID 8869126

This CellML model runs in COR and OpenCell to recreate the published results. The units have been checked and they are consistent.
ABSTRACT: The ionic currents underlying autorhythmicity of the mammalian sinoatrial node and their wider contribution to each phase of the action potential have been investigated in this study using a new single cell mathematical model. The new model provides a review and update of existing formulations of sinoatrial node membrane currents, derived from a wide range of electrophysiological data available in the literature. Simulations of spontaneous activity suggest that the dominant mechanism underlying pacemaker depolarisation is the inward background Na+ current, ib,Na. In contrast to previous models, the decay of the delayed rectifying K+ current, iK, was insignificant during this phase. Despite the presence of a pseudo-outward background current throughout the pacemaker range of potentials (Na-K pump+leak currents), the hyperpolarisation-activated current i(f) was not essential to pacemaker activity. A closer inspection of the current-voltage characteristics of the model revealed that the "instantaneous" time-independent current was inward for holding potentials in the pacemaker range, which rapidly became outward within 2 ms due to the inactivation of the L-type Ca2+ current, iCa,L. This suggests that reports in the literature in which the net background current is outward throughout the pacemaker range of potentials may be exaggerated. The magnitudes of the action potential overshoot and the maximum diastolic potential were determined largely by the reversal potentials of iCa,L and iK respectively. The action potential was sustained by the incomplete deactivation of iCa,L and the Na-Ca exchanger, iNaCa. Despite the incorporation of "square-root" activation by [K]o of all K+ currents, the model was unable to correctly simulate the response to elevated [K]o.
The original paper reference is cited below:
Ion Currents Underlying Sinoatrial Node Pacemaker Activity: A New Single Cell Mathematical Model, Socrates Dokos, Branko Celler, and Nigel Lovell, 1996, Theoretical Journal of Biology , 181, 245-272. PubMed ID: 8869126